Protein-trisaccharide-L-ser (cpd27979) in ModelSEED biochemistry

formula C25H42N3O16R2, charge 1; SMILES *[NH2+][C@@H](CO[C@@H]1O[C@H](C)[C@@H](NC(C)=O)[C@H](O[C@H]2O[C@H](CO)[C@H](O[C@H]3O[C@H](CO)[C@H](O)[C@H](O)[C@H]3O)[C@H](O)[C@H]2O)[C@H]1NC(C)=O)C(*)=O

Synonyms: a 3-O-[beta-D-galactosyl-(1->4)-alpha-D-galactosyl-(1->3)-N,N'-diacetyl-beta-D-bacillosaminyl]-(Ser)-[protein]

MetaCyc Protein-trisaccharide-L-ser

Formed in:
- (galactosaminyl)2-N,N'-diacetylbacillosaminyl-alpha1-diphospho-di-trans,octa-cis-undecaprenol + Protein-L-serines <=> H+ + Bactoprenyl diphosphate + Protein-trisaccharide-L-ser (rxn23576, EC 2.4.1.-)
- (galactosaminyl)2-N,N'-diacetylbacillosaminyl-alpha1-diphospho-di-trans,octa-cis-undecaprenol + Protein-L-serines <=> H+ + tritrans,heptacis-Undecaprenyl diphosphate + Protein-trisaccharide-L-ser (rxn41251)